Glucosyl-ceramides (cpd36213) in ModelSEED biochemistry

formula C10H17NO8R2, charge 0; SMILES *C(=O)N[C@@H](CO[C@@H]1O[C@H](CO)[C@@H](O)[C@H](O)[C@H]1O)[C@@H](*)O

Synonyms: a D-glucosylceramide; a GlcCer; a GlcCer(34:1)-2; a GlcCer(34:1)-3; a GlcCer(36:1)-2; a GlcCer(36:1)-3; a GlcCer(38:1)-2; a GlcCer(38:1)-3

MetaCyc GlcCer-34-1-2s, GlcCer-34-1-3s, GlcCer-36-1-2s; ChEBI 83264

Formed in:
- UDP-glucose + Ceramides <=> UDP + H+ + Glucosyl-ceramides (rxn45802)
- H2O + beta-D-galactosyl-(1->4)-beta-D-glucosyl-(1<->1)-ceramide <=> Galactose + Glucosyl-ceramides (rxn52545)
- H2O [inside] + ATP [inside] + Glucosyl-ceramides [inside] => ADP [inside] + Phosphate [inside] + H+ [inside] + Glucosyl-ceramides [outside] (rxn56136)
Consumed in:
- UDP-D-galactopyranose + Glucosyl-ceramides <=> UDP + H+ + beta-D-galactosyl-(1->4)-beta-D-glucosyl-(1<->1)-ceramide (rxn55281)